# Tubulin beta-8 chain B (gene TUBB8B, UniProt A6NNZ2, HMDBP08606)

Organism: Homo sapiens
Location: Cytoplasmic
General function: Involved in structural molecule activity
Specific function: Tubulin is the major constituent of microtubules. It binds two moles of GTP, one at an exchangeable site on the beta chain and one at a non-exchangeable site on the alpha-chain
Domains: Tubulin (PF00091), Tubulin_C (PF03953)

## Associated metabolites
Guanosine triphosphate

## Gene Ontology
Component: protein complex; macromolecular complex; microtubule
Function: structural molecule activity; gtpase activity; guanyl nucleotide binding; gtp binding; guanyl ribonucleotide binding; binding; nucleoside-triphosphatase activity; nucleotide binding; catalytic activity; pyrophosphatase activity; hydrolase activity, acting on acid anhydrides, in phosphorus-containing anhydrides; hydrolase activity, acting on acid anhydrides; hydrolase activity; purine nucleotide binding
Process: macromolecular complex assembly; cellular protein complex assembly; microtubule-based process; microtubule-based movement; cellular process; protein polymerization; cellular component assembly; cellular component organization; cellular component organization or biogenesis; protein complex assembly

## References
PMID 16177791, PMID 19524510